Kinetic measurements of one enzymatic reaction
Rattus norvegicus: estradiol 17beta-dehydrogenase (EC 1.1.1.62), Akr1c1 (Q3MHS3). Source: Molecular cloning of a novel type of rat cytoplasmic 17beta-hydroxysteroid dehydrogenase distinct from the type 5 isozyme (PMID 16788056).
  - forward direction; tissue liver; rate law Michaelis-Menten; recombinant; pH 7.4, 25 °C; kcat/Km(9alpha,11alpha-Prostaglandin F2) 166.7 M^-1 s^-1, concentration(NADP+) 0.001 M, kcat 0.0085 s^-1, Km(9alpha,11alpha-Prostaglandin F2) 5.4e-05 M

Reaction: NADP+ + 9alpha,11alpha-Prostaglandin F2 <-> H+ + NADPH + Prostaglandin D2 (SABIO-RK)
MetaNetX Reaction: MNXR130979